Pathway figure: Acyl-Carrier Protein (ACP) Senses Acetyl-CoA and Tunes Mitochondrial Respiration Accordingly
Paper: Sensing Mitochondrial Acetyl-CoA to Tune Respiration. Christine A. Mills, et al. Trends Endocrinol Metab. 2019 Jan;30(1):1-3. PMC6380363, F1
Text mining of the figure suggests these Homo sapiens genes: NDUFAB1, PRG4, WDTC1

Caption: The primary product of mitochondrial fatty acid synthesis (mtFAS; highlighted in green) is lipoic acid, an important cofactor for many mitochondrial proteins. However, new data from Van Vranken et al. show that mtFAS also functions as a nutrient sensor of mitochondrial acetyl-CoA levels via acylation of acyl carrier protein (ACP; orange). When acetyl-CoA levels are high, acyl-ACP is produced and interacts with Leu-Tyr-Arg (LYR)-motif-containing proteins (dark blue), which promotes assembly of LYR target proteins (purple) into electron transport chain (ETC) complexes, and ultimately supports mitochondrial respiration (bottom left). When acetyl-CoA levels are low, acyl-ACP is not produced and LYR targets are not efficiently incorporated into oxidative phosphorylation complexes, ultimately decreasing mitochondrial oxidative capacity (bottom right). It is possible that this nutrient-sensing pathway responds to specific mitochondrial acetyl-CoA sources and/or levels, such as glucose, fatty acids, or acetate, to tune mitochondrial respiration rates to nutrient availability. Abbreviation: holo-ACP, 4′-phosphopantetheine-bound ACP.
